Organism: Homo sapiens

Subunits:
Set1/Ash2 histone methyltransferase complex subunit ASH2 (ASH2L, UniProt Q9UBL3). Component of the Set1/Ash2 histone methyltransferase (HMT) complex, a complex that specifically methylates 'Lys-4' of histone H3, but not if the neighboring 'Lys-9' residue is already methylated. As part of the MLL1/MLL complex it is involved in methylation and dimethylation at 'Lys-4' of histone H3. May function as a transcriptional regulator. May play a role in hematopoiesis.
Protein dpy-30 homolog (DPY30, UniProt Q9C005). As part of the MLL1/MLL complex, involved in the methylation of histone H3 at 'Lys-4', particularly trimethylation. Histone H3 'Lys-4' methylation represents a specific tag for epigenetic transcriptional activation. May play some role in histone H3 acetylation. In a teratocarcinoma cell, plays a crucial role in retinoic acid-induced differentiation along the neural lineage, regulating gene induction and H3 'Lys-4' methylation at key developmental loci. May also play an indirect or direct role in endosomal transport.
Histone-lysine N-methyltransferase MLL3 (MLL3, UniProt Q8NEZ4), EC 2.1.1.43. Histone methyltransferase. Methylates 'Lys-4' of histone H3. H3 'Lys-4' methylation represents a specific tag for epigenetic transcriptional activation. Central component of the MLL2/3 complex, a coactivator complex of nuclear receptors, involved in transcriptional coactivation. MLL3 may be a catalytic subunit of this complex. May be involved in leukemogenesis and developmental disorder.
Nuclear receptor coactivator 6 (NCOA6, UniProt Q14686). Nuclear receptor coactivator that directly binds nuclear receptors and stimulates the transcriptional activities in a hormone-dependent fashion. Coactivates expression in an agonist- and AF2-dependent manner. Involved in the coactivation of different nuclear receptors, such as for steroids (GR and ERs), retinoids (RARs and RXRs), thyroid hormone (TRs), vitamin D3 (VDR) and prostanoids (PPARs). Probably functions as a general coactivator, rather than just a nuclear receptor coactivator. May also be involved in the coactivation of the NF-kappa-B pathway. May coactivate expression via a remodeling of chromatin and its interaction with histone acetyltransferase proteins
PAXIP1-associated glutamate-rich protein 1 (PAGR1, UniProt Q9BTK6)
PAX-interacting protein 1 (PAXIP1, UniProt Q6ZW49). Involved in DNA damage response and in transcriptional regulation through histone methyltransferase (HMT) complexes. Plays a role in early development. In DNA damage response is required for cell survival after ionizing radiation. In vitro shown to be involved in the homologous recombination mechanism for the repair of double-strand breaks (DSBs). Its localization to DNA damage foci requires RNF8 and UBE2N. Recruits TP53BP1 to DNA damage foci and, at least in particular repair processes, effective DNA damage response appears to require the association with TP53BP1 phosphorylated by ATM at 'Ser-25'. Together with TP53BP1 regulates ATM association. Recruits PAGR1 to sites of DNA damage and the PAGR1:PAXIP1 complex is required for cell survival in response to DNA damage; the function is probbaly independent of MLL-containing histone methyltransferase (HMT) complexes. Promotes ubiquitination of PCNA following UV irradiation and may regulate recruitment of polymerase eta and RAD51 to chromatin after DNA damage. Proposed to be involved in transcriptional regulation by linking MLL-containing histone methyltransferase (HMT) complexes to gene promoters by interacting with promoter-bound transcription factors such as PAX2. Associates with gene promoters that are known to be regulated by KMT2D/MLL2. During immunoglobulin class switching in activated B-cells is involved in trimethylation of histone H3 at 'Lys-4' and in transcription initiation of downstream switch regions at the immunoglobulin heavy-chain (Igh) locus; this function appears to involve the recruitment of MLL-containing HMT complexes.
Retinoblastoma-binding protein 5 (RBBP5, UniProt Q15291). In embryonic stem (ES) cells, plays a crucial role in the differentiation potential, particularly along the neural lineage, regulating gene induction and H3 'Lys-4' methylation at key developmental loci, including that mediated by retinoic acid (By similarity). As part of the MLL1/MLL complex, involved in mono-, di- and trimethylation at 'Lys-4' of histone H3. Histone H3 'Lys-4' methylation represents a specific tag for epigenetic transcriptional activation.
Lysine-specific demethylase 6A (KDM6A, UniProt O15550), EC 1.14.11.-. Histone demethylase that specifically demethylates 'Lys-27' of histone H3, thereby playing a central role in histone code. Demethylates trimethylated and dimethylated but not monomethylated H3 'Lys-27'. Plays a central role in regulation of posterior development, by regulating HOX gene expression. Demethylation of 'Lys-27' of histone H3 is concomitant with methylation of 'Lys-4' of histone H3, and regulates the recruitment of the PRC1 complex and monoubiquitination of histone H2A.
Histone-lysine N-methyltransferase MLL4 (WBP7, UniProt Q9UMN6), EC 2.1.1.43. Histone methyltransferase. Methylates 'Lys-4' of histone H3. H3 'Lys-4' methylation represents a specific tag for epigenetic transcriptional activation. Plays a central role in beta-globin locus transcription regulation by being recruited by NFE2. Plays an important role in controlling bulk H3K4me during oocyte growth and preimplantation development. Required during the transcriptionally active period of oocyte growth for the establishment and/or maintenance of bulk H3K4 trimethylation (H3K4me3), global transcriptional silencing that preceeds resumption of meiosis, oocyte survival and normal zygotic genome activation.
WD repeat-containing protein 5 (WDR5, UniProt P61964). Contributes to histone modification. May position the N-terminus of histone H3 for efficient trimethylation at 'Lys-4'. As part of the MLL1/MLL complex it is involved in methylation and dimethylation at 'Lys-4' of histone H3. H3 'Lys-4' methylation represents a specific tag for epigenetic transcriptional activation. As part of the NSL complex it may be involved in acetylation of nucleosomal histone H4 on several lysine residues. May regulate osteoblasts differentiation.

Enzyme or complex: PTIP-HMT complex